Pathway figure: Endogenous oxalate synthesis pathway in hepatocytes
Paper: Reduction in Urinary Oxalate Excretion in Mouse Models of Primary Hyperoxaluria by RNA interference Inhibition of Liver Lactate Dehydrogenase Activity. Kyle D Wood, et al. Biochim Biophys Acta Mol Basis Dis. ;1865(9):2203-2209. PMC6613992, F1
Possible Homo sapiens genes, matched automatically to the figure's text: AGT, DAO, GLO1

Caption: Endogenous oxalate synthesis pathway in hepatocytes. The last step in oxalate production involves lactate dehydrogenase (LDH). GR, glyoxylate reductase; AGT, alanine glyoxylate aminotransferase; DAO, Damino oxidase; GO, glycolate oxidase; GLO1 and GLO2, glyoxylase system; ALDH, aldehyde dehydrogenase.
